Organism: Homo sapiens

Components:
1. PHB1 (Prohibitin 1, UniProt P35232)
2. PHB2 (Prohibitin-2, UniProt Q99623)

Reactome: R-HSA-8953718
hu.MAP: huMAP3_01706.1
Evidence: physical interaction evidence used in manual assertion (ECO:0000353); intact:EBI-25564743
References: PMID 30669391, PMID 20959514, PMID 18339324

Complex: Prohibitin complex
Complex Portal accession: CPX-5741
Also called: PHB complex

Chaperone which is essential for mitochondrial biogenesis and degradation, and for the mitochondrial stress response. Inhibits m-AAA and OMA1 proteases (Q96E52) and is recruited to cardiolipin-enriched mitochondrial membranes by STOML2 protein (Q9UJZ1), resulting in a reciprocal protein stabilization. The stabilization of the PHB complex affects the maturation of cardiolipin that, in turn, together with the PHB complex, promotes the stabilization of the dynamin-related GTPase OPA1 (O60313) and the formation of a respiratory chain supercomplex. The PHB complex also ensures a correct biogenesis of ATP synthase.

Properties: Believed to form a ring-like structure of approximately 1 MDa, consisting of about 12-20 PHB heterodimers, at the mitochondrial inner membrane.

Gene Ontology: mitochondrial prohibitin complex (GO:0035632); mitochondrial inner membrane (GO:0005743); protein stabilization (GO:0050821); mitochondrion organization (GO:0007005)